SoxR regulon
Silicibacter pomeroyi DSS-3, RegPrecise 3

Biological process: Superoxide stress response
Effector: Paraquat
Regulator family: MerR
Regulator locus tag: SPO0314
Regulog: SoxR - Rhodobacterales
Regulator type: Transcription factor
Regulation mode: activator (repressor)
Size: 2 genes in 2 operons
Method: comparative genomics reconstruction; positions are relative to the first gene's start codon

Regulated operons:
Operon PF00903
  Site: ACCTAAAGTTAGGTTTAGAA at -61 (score 6.1)
  PF00903 (SPO0313): Glyoxalase/bleomycin resistance protein/dioxygenase
Operon soxR
  Site: TTCTAAACCTAACTTTAGGT at -43 (score 6.1)
  soxR (SPO0314): Redox-sensitive transcriptional activator, MerR family
